Decrease of GABAergic interneurons
Key event 851, AOP-Wiki

Level of organisation: Cellular
Cell type: GABAergic interneuron
Component: process abnormal neuron morphology (MP:0002882), action abnormal
Upstream events: Reduced levels of BDNF; Thyroid hormone synthesis, Decreased
Downstream events: Decrease of synaptogenesis
Taxa (evidence): human (high), rat (high), Caenorhabditis elegans (low)
Life stages: During brain development (high)
Sex: Mixed (high)

Part of:
- Inhibition of Na+/I- symporter (NIS) leads to learning and memory impairment (AOP 54, as key event)
- Retinoic acid receptor antagonism during neurodevelopment leading to impaired learning and memory (AOP 533, as key event)

How it works:
Biological state
The GABA-mediated depolarizing effects at the post-synaptic neurons in early development are well documented (Ben-Ari, 2014) and have been greatly correlated with the emergence of spontaneous network activity, which is the first neuronal activity of the brain (Voigt et al., 2001; Opitz et al., 2002). This spontaneous network activity is characterized by synchronous bursts of action potentials and concomitant intracellular calcium transients in large group of cells and it has been proposed to have functional role during the synaptogenesis and the formation of connections within the neuronal network (Wang and Kriegstein, 2010; Ben Ari et al., 2007; Blankenship and Feller, 2010).
One of the milestones at the critical stage of brain development is the switch of the GABAergic signalling from depolarizing early in life to a more conventional hyperpolarizing inhibition on maturation (Ben-Ari et al., 2007). This developmental GABAergic switch is mainly driven by the expression change of the predominant potassium-chloride co-transporters (KCC2 and NKCC1) around this period that results in a shift from high to low intracellular Cl− concentration at the post-synaptic neurons (Lu et al., 1999).
Biological compartments
GABAergic interneurons are a heterogeneous group of neuronal cells that consist only of 10 to 20% of the total neuronal population (Aika et al., 1994; Halasy and Somogyi, 1993). They are characterized by aspiny dendrites and the release of GABA neurotransmitter, which makes them the main inhibitory source in the adult central nervous system (CNS) (Markram et al., 2004). A hallmark of interneurons is their structural and functional diversity. Many different subtypes have been identified in the cortex and hippocampus, but a global classification in specific categories is difficult to be established due to the variable morphological and functional properties (Klausberger and Somogyi, 2008; DeFelipe et al., 2013). The interneurons can be primarily identified by their characteristic morphology, which would divide them into 4 basic groups: basket cells, chandelier cells, bouquet cells and bitufted cells. However, a broader classification of these cells would require at least the following criteria: 1) morphology of soma, axonal and dendritic arbors; 2) molecular markers including but not restricted to calcium binding proteins (parvalbumin, calbindin, calretinin) and neuropeptides (e.g., Vasoactive Intestinal Peptide [VIP], reelin, somatostatin); 3) postsynaptic target cells; and 4) functional characteristics (Ascoli et al., 2008). They are neither motor nor sensory neurons, and also differ from projection neurons which send their signals to more distant locations.
GABAergic interneurons are broadly present throughout the CNS, although telencephalic structures, such as the cerebral cortex and hippocampus, show the most abundant quantities of this neurotransmitter (Jones 1987). Complex interconnections between GABAergic interneurons and pyramidal cells shape the responses of pyramidal cells to incoming inputs, prevent runaway excitation, refine cortical receptive fields, and are involved in the timing and synchronisation of network oscillations (Wehr and Zador, 2003; Markram et al., 2004; LeMaqueresse and Monyer, 2013; Hu et al., 2014).
General role in biology
Inhibitory GABAergic interneurons of the adult nervous system play a vital role in neural circuitry and activity by regulating the firing rate of target neurons (reducing neuronal excitability). In vertebrates, GABA acts at inhibitory synapses in the brain by binding to specific transmembrane receptors in the plasma membrane of both pre- and postsynaptic neuronal processes. Released neurotransmitter typically acts through postsynaptic GABAA ionotropic receptors in order to trigger a neuronal signalling pathway. This binding causes the opening of ion channels to allow the flow of either negatively charged chloride ions into the cell or positively charged potassium ions out of the cell. This action results in a negative change in the transmembrane potential, usually causing hyperpolarization.
During early brain development GABA mediates depolarisation that has recently been shown to promote excitatory synapse formation by facilitating NMDA receptor activation in cortical pyramidal neurons (Wang and Kriegstein, 2008). GABAergic signalling has the unique property of "ionic plasticity", which is dependent on short-term and long-term concentration changes of Cl- and HCO3- in the postsynaptic neurons. The intracellular ion concentrations are largely modified in the course of brain development corresponding to the operation and functional modulation of ion transporters, such as the K-Cl co-transporter 2 (KCC2) and the Na-K-Cl co-transporter 1 (NKCC1) (Blaesse et al., 2009; Blankenship and Feller, 2010).
GABA plays an important role as the first excitatory transmitter during embryogenesis and it has been shown to affect neurogenesis, differentiation, migration, and integration of developing neurons into neuronal circuits (LoTurco et al., 1995; Heck, et al., 2007).
The effects of GABA being depolarizing are also important in the adult brain, as it has impact on synaptic plasticity and is strongly correlated with seizures (Baram and Hatalski, 1998; Ben-Ari et al., 2012). If GABAergic interneuron function breaks down, excitation takes over, leading to seizures and failure of higher brain functions (Westbrook, 2013)

How it is measured or detected:
Parvalbumin (PV) is a marker of GABAergic interneurons that can be identified by immunohistochemistry. GABA or GAD can be used for identification and morphometric analysis of the GABAergic neuronal population (Voigt et al., 2001; De Lima et al., 2007), with the use of anti-GABA antibodies. Protein levels on interneurons can be measured by commercial available antibody sandwich ELISA kits, Western blotting, immunohistochemistry and immunofluorescence and mRNA levels is possible to be measured with RT-PCR.
Calcium imaging experiments is the most common way to detect the depolarizing action of neurons, as this is correlated with a transient increase in intracellular calcium (Voigt et al., 2001). The local application of GABA agonist, muscimol, during the calcium imaging has been used the last decades in order to investigate the developmental effects of GABA in the post-synaptic neurons (Owens et al., 1996; Gangulu et al., 2001; Baltz et al., 2010; Westerholz et al., 2013).

Taxonomic applicability:
Gamma-aminobutyric acid (GABA)ergic interneurons play a vital role in the wiring and circuitry of the developing nervous system of all organisms, both invertebrates and vertebrates (Hensch, 2005; Owens and Kriegstein, 2002; Wang et al., 2004). However, restricted expression of GABA in a considerable population of neurons is observed in the non-vertebrate animals. A nematode Caenorhabditis elegans has 302 neurons, among them, 26 cells are GABAergic (Sternberg and Horvitz, 1984; McIntire et al., 1993). Another nematode Ascaris has 26 GABAergic neurons (Obata, 2013). Glutamate decarboxylase (GAD), vesicular GABA transporter (VGAT), GABA receptors and GABA-system-specific molecules are analogous to those of vertebrates. Except for one interneuron, GABAergic neurons are connected with muscle cells and exert direct inhibitory, sometimes excitatory, control on locomotion, defecation and foraging. The muscle innervation of both excitatory and inhibitory axons is maintained also in Crustacea (Obata, 2013).

References:
Aika Y, Ren JQ, Kosaka K, Kosaka T. (1994). Quantitative analysis of GABA-like-immunoreactive and parvalbumin-containing neurons in the CA1 region of the rat hippocampus using a stereological method, the disector. Exp. Brain Res. 99: 267–276.
Ascoli GA, Alonso-Nanclares L, Anderson SA, Barrionuevo G, Benavides-Piccione R, Burkhalter A, Buzsaki G, Cauli B, Defelipe J, Fairen A, et al. (2008). Petilla terminology: nomenclature of features of GABAergic interneurons of the cerebral cortex. Nat. Rev. Neurosci. 9: 557–568.
Baltz T, deLima AD, Voigt T. (2010). Contribution of GABAergic interneurons to the development of spontaneous activity patterns in cultured neocortical networks. Front. Cell Neurosci. 4:15.
Baram TZ, Hatalski CG. (1998). Neuropeptide-mediated excitability: a key triggering mechanism for seizure generation in the developing brain. Trends Neurosci 21: 471–476.
Ben-Ari Y, Gaiarsa JL, Tyzio R, Khazipov R. (2007). GABA: a pioneer transmitter that excites immature neurons and generates primitive oscillations. Physiol Rev 87:1215–84.
Ben-Ari Y, Khalilov I, Kahle KT, Cherubini E. (2012). The GABA excitatory/inhibitory shift in brain maturation and neurological disorders. Neuroscientist 18:467–486.
Ben-Ari. (2014). The GABA excitatory/inhibitory developmental sequence: a personal journey. Neuroscience 279:187–219.
Blaesse P, Airaksinen MS, Rivera C, Kaila K. (2009). Cation chloride co-transporters and neuronal function. Neuron 61:820–838.
Blankenship AG, Feller MB. (2010). Mechanisms underlying spon¬taneous patterned activity in develop¬ing neural circuits. Nat. Rev. Neurosci. 11:18–29.
DeFelipe J, López-Cruz PL, Benavides-Piccione R, Bielza C, Larrañaga P, Anderson S et al. (2013). New insights into the classification and nomenclature of cortical GABAergic interneurons. Nat Rev Neurosci. 14: 202-216.
deLima AD, Lima BD, Voigt T. (2007). Earliest spontaneous activity differentially regulates neocortical GABAergic interneuron subpopulations. Eur.J.Neurosci. 25: 1–16.
Ganguly K, Schinder AF, Wong ST, Poo M. (2001). GABA itself promotes the developmental switch of neuronal GABAergic responses from excitation to inhibition. Cell 105:521–532.
Halasy K, Somogyi P. (1993). Distribution of GABAergic synapses and their targets in the dentate gyrus of rat: A quantitative immunoelectron microscopic analysis. J. Hirnforsch. 34: 299–308.
Heck N, Kilb W, Reiprich P et al. (2007). GABA-A receptors regulate neocortical neuronalmigration in vitro and in vivo. Cereb Cortex. 17:138–148.
Hensch TK. (2005). Critical period plasticity in local cortical circuits. Nat Rev Neurosci. 6: 877-888.
Hu H, Gan J, Jonas P. (2014). Interneurons. Fast-spiking, parvalbumin⁺ GABAergic interneurons: from cellular design to microcircuit function. Science. 345:1255-1263.
Jones EG. (1987). GABA-peptide neurons in primate cerebral cortex. J Mind Behav 8:519–536.
Klausberger T, Somogyi P. (2008). Neuronal diversity and temporal dynamics: the unity of hippocampal circuit operations. Science. 321:53–57.
Le Magueresse C, Monyer H. (2013). GABAergic interneurons shape the functional maturation of the cortex. Neuron. 77:388-405.
LoTurco JJ, Owens DF, Heath MJS, Davis MBE, Kriegstein AR. (1995). GABA and glutamate depolarize cortical progenitor cells and inhibit DNA synthesis. Neuron. 15: 1287–1298.
Lu J, Karadsheh M, Delpire E. (1999). Developmental regulation of the neuronal-specific isoform of K-Cl cotransporter KCC2 in postnatal rat brains. J Neurobiol 39: 558–568.
Markram H, Toledo-Rodriguez M, Wang Y, Gupta A, Silberberg G, Wu C. (2004). Interneurons of the neocortical inhibitory system. Nature Reviews Neuroscience, 5:793–807.
McIntire SL, Jorgensen E, Kaplan J. and Horvitz, H.R. (1993) The GABAergic nervoussystem of Caenorhabditis elegans. Nature 364, 337–341.
Obata K. (2013).Synaptic inhibition and gamma-aminobutyric acid in the mammalian central nervous system. Proc. Jpn. Acad., Ser. B 89 (2013).
Opitz T, De Lima AD, Voigt T. (2002). Spontaneous development of synchronous oscillatory activity during maturation of cortical networks in vitro. J Neurophysiol 88:2196–2206.
Owens DF, Boyce LH, Davis MBE, Kriegstein AR. (1996). Excitatory GABA responses in embryonic and neonatal cortical slices demonstrated by gramicidin perforated-patch recordings and calcium imaging. J Neurosci. 16: 6414–6423.
Owens DF, Kriegstein AR. (2002). Is there more to GABA than synaptic inhibition? Nat Rev Neurosci 3:715-727.
Sternberg PW. and Horvitz HR. (1984) The genetic control of cell lineage during nematode
development. Annu. Rev. Genet. 18, 489–524.
Voigt T, Opitz T, De Lima AD. (2001). Synchronous oscillatory activity in immature cortical network is driven by GABAergic preplate neurons. J Neurosci 21: 8895–8905.
Wang DD, Kriegstein AR. (2008). GABA regulates excitatory synapse formation in the neocortex via NMDA receptor activation. J Neurosci. 28: 5547–5558.
Wang DD, Kriegstein AR. (2010). Blocking early GABA depolarization with bumetanide results in permanent alterations in cortical circuits and sensorimotor gating deficits. Cereb Cortex 21:574–587.
Wang XJ, Tegner J, Constantinidis C, Goldman-Rakic PS (2004). Division of labor among distinct subtypes of inhibitory neurons in a cortical microcircuit of working memory. Proc Natl Acad Sci U S A. 101: 1368-1373.
Wehr M, Zador AM. (2003). Balanced inhibition underlies tuning and sharpens spike timing in auditory cortex. Nature. 426: 442–446.
Westbrook G. (2013). “Seizures and epilepsy” in Principles of Neural Science, E. Kandel, J. H. Schwartz, T. M. Jessell, S. Siegelbaum, A. J. Hudspeth, Eds. McGraw-Hill, New York: 1116–1139.
Westerholz S, de Lima AD, Voigt T. (2013). Thyroid hormone-dependent development of early cortical networks: temporal specificity and the contribution of trkB and mTOR pathways. Front Cell Neurosci 7: 121.